PDIA2: innate immunity interactions
Curated in InnateDB. Organism: Homo sapiens.

TAP1 physically associates with PDIA2 (physical association). coimmunoprecipitation, epithelial cell, cervical cancer cell line, PMID 17055437